Reaction: S-adenosyl-L-homocysteine + H(+) + 1D-3-O-methyl-myo-inositol = myo-inositol + S-adenosyl-L-methionine
Mass and charge balanced.
Compounds:
- S-adenosyl-L-homocysteine (MNXM1102167; chebi:57856), C14H20N6O5S, charge 0, SMILES NC1=NC=NC2=C1N=CN2[C@@H]1O[C@H](CSCC[C@H]([NH3+])C(=O)[O-])[C@@H](O)[C@H]1O
- H(+) (MNXM1; mnx:PROTON), H, charge 1, SMILES [H+]
- 1D-3-O-methyl-myo-inositol (MNXM4953; chebi:28310), C7H14O6, charge 0, SMILES CO[C@@H]1[C@@H](O)[C@H](O)[C@@H](O)[C@H](O)[C@@H]1O
- myo-inositol (MNXM1105941; chebi:17268), C6H12O6, charge 0, SMILES O[C@H]1[C@H](O)[C@@H](O)[C@H](O)[C@@H](O)[C@H]1O
- S-adenosyl-L-methionine (MNXM1363767; chebi:59789), C15H23N6O5S, charge 1, SMILES C[S+](CC[C@H]([NH3+])C(=O)[O-])C[C@H]1O[C@@H](N2C=NC3=C2N=CN=C3N)[C@H](O)[C@@H]1O

The same reaction in each source database:
- KEGG: S-Adenosyl-L-methionine + myo-Inositol <=> S-Adenosyl-L-homocysteine + L-Bornesitol
- MetaCyc: S-adenosyl-L-methionine + myo-inositol => H+ + S-adenosyl-L-homocysteine + L-bornesitol
- Rhea: myo-inositol + S-adenosyl-L-methionine = 1D-3-O-methyl-myo-inositol + S-adenosyl-L-homocysteine + H(+)
- ModelSEED: S-Adenosyl-L-methionine + L-Inositol = S-Adenosyl-homocysteine + H+ + 3-O-Methyl-myo-inositol

Names: S-adenosyl-L-methionine:1D-myo-inositol 3-O-methyltransferase; R01189; S-Adenosyl-L-methionine:myo-inositol 3-O-methyltransferase; S-adenosyl-L-methionine:myo-inositol 1-O-methyltransferase; S-adenosylmethionine:myo-inositol 1-methyltransferase; inositol 3-methyltransferase; inositol L-1-methyltransferase; myo-inositol 1-O-methyltransferase (name based on 1L-numbering system and not 1D-numbering); myo-inositol 1-methyltransferase
EC numbers: 2.1.1.39 (inositol 3-methyltransferase)
Source identifiers: KEGG R01189, MetaCyc MYO-INOSITOL-1-O-METHYLTRANSFERASE-RXN, Rhea 18877, ModelSEED rxn00885
MetaNetX MNXR147180
